Organism: Mycobacterium tuberculosis (strain ATCC 25618 / H37Rv)

Member: Pup deamidase/depupylase, gene dop (Rv2112c), UniProt P9WNU9, EC 3.4.-.-, 3.5.1.119
  [prokaryotic ubiquitin-like protein]-C-terminal-L-glutamine + H2O = [prokaryotic ubiquitin-like protein]-C-terminal-L-glutamate + NH4(+) [RHEA:47952] PMID:19448618, PMID:20705495
  Cofactors: ATP
Member: Proteasome-associated ATPase, gene mpa (Rv2115c), UniProt P9WQN5
  Regulation: ATPase activity is inhibited by EDTA, N-ethylmaleimide (NEM) and sodium azide.
  Function: ATPase which is responsible for recognizing, binding, unfolding and translocation of pupylated proteins into the bacterial 20S proteasome core particle. May be essential for opening the gate of the 20S proteasome via an interaction with its C-terminus, thereby allowing substrate entry and access to the site of proteolysis. Thus, the C-termini of the proteasomal ATPase may function like a 'key in a lock' to induce gate opening and therefore regulate proteolysis. Is required but not sufficient to confer resistance against the lethal effects of reactive nitrogen intermediates (RNI), antimicrobial molecules produced by activated macrophages and other cell types.
  Evidence for the pathway: by sequence model
Member: Pup--protein ligase, gene pafA (Rv2097c), UniProt P9WNU7, EC 6.3.1.19
  ATP + [prokaryotic ubiquitin-like protein]-L-glutamate + [protein]-L-lysine = ADP + phosphate + N(6)-([prokaryotic ubiquitin-like protein]-gamma-L-glutamyl)-[protein]-L-lysine. PMID:19448618, PMID:20355727
  Function: Catalyzes the covalent attachment of the prokaryotic ubiquitin-like protein modifier Pup to the proteasomal substrate proteins, thereby targeting them for proteasomal degradation. This tagging system is termed pupylation. The ligation reaction involves the side-chain carboxylate of the C-terminal glutamate of Pup and the side-chain amino group of a substrate lysine. PafA is required to confer resistance against the lethal effects of reactive nitrogen intermediates (RNI), antimicrobial molecules produced by activated macrophages and other cell types.
Member: Proteasome subunit alpha, gene prcA (Rv2109c), UniProt P9WHU1
  Regulation: The formation of the proteasomal ATPase ARC-20S proteasome complex, likely via the docking of the C-termini of ARC into the intersubunit pockets in the alpha-rings, may trigger opening of the gate for substrate entry. Interconversion between the open-gate and close-gate conformations leads to a dynamic regulation of the 20S proteasome proteolysis activity. In vitro, chymotryptic and tryptic activities of the proteasome are both completely inhibited by epoxomicin and by the peptidyl boronate inhibitor MLN-273. Also inhibited by Mg(2+), Ca(2+) and SDS. It was also shown that certain oxathiazol-2-one compounds can act as selective suicide-substrate inhibitors of the M.tuberculosis proteasome by irreversibly cyclocarbonylating its active site threonine. Proteasome activity is potently inhibited by fellutamide B (Ki=6.8 nM), a lipopeptide aldehyde that forms a reversible bond with the beta-OH of the active site threonine (PubMed:20558127).
  Location: Cytoplasm
  Function: Component of the proteasome core, a large protease complex with broad specificity involved in protein degradation. The M.tuberculosis proteasome is able to cleave oligopeptides not only after hydrophobic but also after basic, acidic and small neutral residues (PubMed:16468985). In complex with the ATPase Mpa, degrades protein targets conjugated to a prokaryotic ubiquitin-like protein (Pup). Among the identified substrates of the M.tuberculosis proteasome are the pupylated FabD, PanB and Mpa proteins (PubMed:17082771). One function of the proteasome is to contribute to M.tuberculosis ability to resist killing by host macrophages, since the core proteasome is essential for persistence of the pathogen during the chronic phase of infection in mice (PubMed:18059281). Likely functions to recycle amino acids under nutrient starvation, thereby enabling the cell to maintain basal metabolic activities (By similarity) (PubMed:20711362). The mechanism of protection against bactericidal chemistries of the host's immune response probably involves the degradation of proteins that are irreversibly oxidized, nitrated, or nitrosated. A proteolysis-independent activity of the proteasome core is required for optimal growth of M.tuberculosis in mouse lungs and for RNI resistance; in contrast, long-term survival of M.tuberculosis in stationary phase and during starvation in vitro and in the chronic phase of mouse infection required a proteolytically active proteasome (PubMed:20711362).
  Evidence for the pathway: by sequence model
Member: Proteasome subunit beta, gene prcB (Rv2110c), UniProt P9WHT9, EC 3.4.25.1
  Cleavage of peptide bonds with very broad specificity. PMID:16468985
  Regulation: The formation of the proteasomal ATPase ARC-20S proteasome complex, likely via the docking of the C-termini of ARC into the intersubunit pockets in the alpha-rings, may trigger opening of the gate for substrate entry. Interconversion between the open-gate and close-gate conformations leads to a dynamic regulation of the 20S proteasome proteolysis activity. In vitro, chymotryptic and tryptic activities of the proteasome are both completely inhibited by epoxomicin and by the peptidyl boronate inhibitor MLN-273. Also inhibited by Mg(2+), Ca(2+) and SDS. It was also shown that certain oxathiazol-2-one compounds can act as selective suicide-substrate inhibitors of the M.tuberculosis proteasome by irreversibly cyclocarbonylating its active site threonine. Proteasome activity is potently inhibited by fellutamide B (Ki=6.8 nM), a lipopeptide aldehyde that forms a reversible bond with the beta-OH of the active site threonine (PubMed:20558127).
  Location: Cytoplasm
  Evidence for the pathway: by sequence model
Member: Prokaryotic ubiquitin-like protein Pup, gene pup (Rv2111c), UniProt P9WHN5
  Function: Protein modifier that is covalently attached to lysine residues of substrate proteins, thereby targeting them for proteasomal degradation. The tagging system is termed pupylation. Among the identified substrates are the FabD, PanB and Mpa proteins.

Pathway: proteasomal Pup-dependent pathway (protein degradation) in Mycobacterium tuberculosis (strain ATCC 25618 / H37Rv).
